Curated chemical-gene interactions, Comparative Toxicogenomics Database
Organism: Mus musculus

The compound results in increased expression of mRNA:
- Il12rb1 (PMID 34673087)

The compound results in decreased expression of protein:
- Vegfa (PMID 34673087)

Effects on cell and tissue processes:
- the compound results in increased positive regulation of macrophage activation, in Macrophages (PMID 34673087)

Compound: anemoside A3 (MeSH C473640)
